Top2b (topoisomerase (DNA) II beta)
Mus musculus, PhosphoSitePlus regulatory sites

Protein type: Cell development/differentiation; DNA-binding; EC 5.99.1.3; Motility/polarity/chemotaxis; Nucleolus; Topoisomerase
UniProt: Q64511

Modified sites with a known effect (2):
- S1509 phosphorylation: KIVETINsDSDSEFG | domain DTHCT | process: transcription, inhibited | PMID 36206766
- S1511 phosphorylation: VETINSDsDSEFGIP | domain DTHCT | process: transcription, inhibited | PMID 36206766
